Curated chemical-gene interactions, Comparative Toxicogenomics Database
Organism: organism not stated

Interactions in context:
- the compound binds to and results in decreased activity of CYSLTR1 protein (PMID 18236018, 19129732, 9934474)

Compound: pranlukast (MeSH C047681)
